Fibrosis in IBD involves Rho signal pathway
Role of Rho kinase signal pathway in inflammatory bowel disease. Yuan Huang, et al. Int J Clin Exp Med. 2015;8(3):3089-3097. PMC4443031, F4

Fibrosis in IBD involves Rho signal pathway. Misbalance of ECM induced by MMPs, TIMPs and activation of fibroblast can be induced by Rho signal pathway. This procedure is activated by the primitive inflammatory response.

Automatic matches of the figure's words to Homo sapiens gene names (unchecked): CDH1, RHOD
